Pathway figure: Aspartate Transaminase AST2 Involved in Sporulation and Necrotrophic Pathogenesis in the Hemibiotrophs Magnaporthe oryzae and Colletotrichum graminicola
Paper: Aspartate Transaminase AST2 Involved in Sporulation and Necrotrophic Pathogenesis in the Hemibiotrophs Magnaporthe oryzae and Colletotrichum graminicola. Penghui Zhang, et al. Front Microbiol. 2022;13:864866. PMC9037547, F1

Caption: Metabolic pathway of aspartate as substrate. In this metabolic pathway, aspartate is the initial substrate, from which different biosynthesis reaction steps occur, yielding terminal products including asparagine, lysine, methionine, threonine, and isoleucine. According to the reversible reaction between aspartate and glutamate, the aspartate transaminase is also indicated in this pathway. The red arrow line represents a biosynthesis reaction marked with the corresponding catalytic enzyme, which has been proved to be associated with pathogenesis; black arrow line represents a biosynthesis reaction not studied or unrelated to pathogenesis.
